EC 5.3.1.29: ribose 1,5-bisphosphate isomerase (BRENDA)
Reaction: alpha-D-ribose 1,5-bisphosphate = D-ribulose 1,5-bisphosphate
Class: Isomerases > Intramolecular oxidoreductases > Interconverting aldoses and ketoses, and related compounds
Synonyms: ibulose 1,5-bisphosphate synthase, PH0208, R15P isomerase, R15Pi, RuBP synthase, Tk-E2b2
BRENDA pathways: purine metabolism
MetaCyc pathways: nucleoside and nucleotide degradation (archaea)

Protein in Thermococcus kodakarensis: TK0185 (Q5JFM9) [Aono 2012, Sato 2007, Nakamura 2012]
Natural substrates and products in Thermococcus kodakarensis: alpha-D-ribose 1,5-bisphosphate -> D-ribulose 1,5-bisphosphate (the archaeal enzyme is involved in AMP metabolism and CO2 fixation through type III RubisCO enzymes) [Aono 2012]; alpha-D-ribose 1,5-bisphosphate -> D-ribulose 1,5-bisphosphate (the enzyme is involved in archaeal AMP degradation pathway) [Sato 2007]
Substrates and products in Thermococcus kodakarensis: alpha-D-ribose 1,5-bisphosphate -> D-ribulose 1,5-bisphosphate (the enzyme is specific for the alpha-anomer of D-ribose 1,5-bisphosphate and does not recognize other sugar compounds (ribose 5-phosphate, phosphoribosylpyrophosphate, fructose 1,6-bisphosphate, fructose 6-phosphate, glucose, pyruvate or 3-phosphoglycerate)) [Aono 2012]; alpha-D-ribose 1,5-bisphosphate -> D-ribulose 1,5-bisphosphate [Sato 2007]; alpha-D-ribose 1,5-bisphosphate -> D-ribulose 1,5-bisphosphate (the enzyme is specific for the alpha-anomer of D-ribose 1,5-bisphosphate) [Nakamura 2012]
Cofactors in Thermococcus kodakarensis: AMP (activity is extremely low with the substrate alpha-D-ribose 1,5-bisphosphate alone but is more than 40fold activated in the presence of AMP) [Aono 2012]
KM in Thermococcus kodakarensis: 0.6 mM for alpha-D-ribose 1,5-bisphosphate (pH 8.3, 85°C) [Aono 2012]
kcat in Thermococcus kodakarensis: 29.2 s-1 for alpha-D-ribose 1,5-bisphosphate (pH 8.3, 85°C) [Aono 2012]
kcat/KM in Thermococcus kodakarensis: 48.7 mM-1 s-1 for alpha-D-ribose 1,5-bisphosphate (pH 8.3, 85°C) [Aono 2012]
Specific activity in Thermococcus kodakarensis: 32.3 µmol/min/mg (85°C, pH not specified in the publication) [Sato 2007]; 29.3 µmol/min/mg (pH 8.0, 85°C, wild-type enzyme) [Nakamura 2012]
Expression in Thermococcus kodakarensis: up-regulated (increased protein levels of the ribose 1,5-bisphosphate isomerase in the cells cultivated with nucleosides) [Aono 2012]
Variants in Thermococcus kodakarensis: C133A (inactive mutant enzyme) [Nakamura 2012]; C133S (inactive mutant enzyme) [Nakamura 2012]; D202N (inactive mutant enzyme) [Nakamura 2012]; R227R (mutant enzyme exhibits a decrease in molecular size of the enzyme and significantly decreases the enzymatic activity) [Nakamura 2012]
Subunits in Thermococcus kodakarensis: hexamer [Nakamura 2012]
pH optimum in Thermococcus kodakarensis: 8.3 (assay at) [Aono 2012]; 8 (assay at) [Nakamura 2012]
Temperature optimum in Thermococcus kodakarensis: 85 °C (assay at) [Aono 2012, Nakamura 2012]
Crystal structure in Thermococcus kodakarensis: sitting drop vapor diffusion method at 20°C. Crystal structure of unliganded Tk-R15Pi is solved by means of the single-wavelength anomalous dispersion method using SeMet-substituted enzyme and refined at 2.5 A resolution [Nakamura 2012]
Cloning in Thermococcus kodakarensis: expression in Escherichia coli [Nakamura 2012]
Names used in Thermococcus kodakarensis: R15P isomerase [Aono 2012, Sato 2007]; Tk-E2b2 [Sato 2007]; R15Pi [Nakamura 2012]

Protein in Pyrococcus horikoshii OT3: PH0208 (O57947) [Gogoi 2018]
Substrates and products in Pyrococcus horikoshii OT3: alpha-D-ribose 1,5-bisphosphate <=> D-ribulose 1,5-bisphosphate [Gogoi 2018]
Activators (+) in Pyrococcus horikoshii OT3: AMP (elevates the catalytic efficiency of the enzyme. The binding site of AMP in the enzyme is reported) [Gogoi 2018]; GMP (elevates the catalytic efficiency of the enzyme to a lower degree than AMP. The binding site of AMP in the enzyme is reported) [Gogoi 2018]
Stability in Pyrococcus horikoshii OT3: the AMP binding site in PH0208 protein clarifies the role of AMP in providing structural stability to the enzyme. The binding of GMP to the AMP binding site in addition to its own binding site indicates that GMP might also execute a similar function, though with less specificity [Gogoi 2018]
Crystal structure in Pyrococcus horikoshii OT3: crystals are obtained in hanging-drop vapor-diffusion method at 20°C within a period of 2-7 days [Gogoi 2018]
Cloning in Pyrococcus horikoshii OT3: expression in Rosetta (DE3) Escherichia coli cells [Gogoi 2018]
Names used in Pyrococcus horikoshii OT3: PH0208 [Gogoi 2018]; R15Pi [Gogoi 2018]

Protein in Pyrococcus horikoshii: PH0208 (O57947) [Gogoi 2016, Gogoi 2018]
Activators (+) in Pyrococcus horikoshii: AMP (presence of AMP provides structural stability to the protein) [Gogoi 2018]; GMP (GMP binds to the AMP binding site and an additional binding site) [Gogoi 2018]
Variants in Pyrococcus horikoshii: C135S (mutation of catalytic residue, inhibits binding of substrate ribose 1,5-bisphosphate. Mutation does not not alter the binding behavior of AMP to the protein) [Gogoi 2018]; D204N (mutation of catalytic residue. Mutation does not not alter the binding behavior of AMP to the protein) [Gogoi 2018]
Crystal structure in Pyrococcus horikoshii: in silico analysis of conserved residues and molecular modeling of structure. Protein PH0208 comprises the residues required for ribose-1,5-bisphosphate activity and the residues reuired for dimerization [Gogoi 2016]; wild-type and mutants C135S and D204N, in complex with AMP and with GMP [Gogoi 2018]
Names used in Pyrococcus horikoshii: PH0208 [Gogoi 2016, Gogoi 2018]

Protein in Pyrococcus horikoshii DSM 12428: PH0208 (O57947) [Gogoi 2016, Gogoi 2018]

References:
[Aono 2012] Aono, R.; Sato, T.; Yano, A.; Yoshida, S.; Nishitani, Y.; Miki, K.; Imanaka, T.; Atomi, H. Enzymatic characterization of AMP phosphorylase and ribose-1,5-bisphosphate isomerase functioning in an archaeal AMP metabolic pathway (2012), J. Bacteriol., 194, 6847-6855.
[Sato 2007] Sato, T.; Atomi, H.; Imanaka, T. Archaeal type III RuBisCOs function in a pathway for AMP metabolism (2007), Science, 315, 1003-1006.
[Nakamura 2012] Nakamura, A.; Fujihashi, M.; Aono, R.; Sato, T.; Nishiba, Y.; Yoshida, S.; Yano, A.; Atomi, H.; Imanaka, T.; Miki, K. Dynamic, ligand-dependent conformational change triggers reaction of ribose-1,5-bisphosphate isomerase from Thermococcus kodakarensis KOD1 (2012), J. Biol. Chem., 287, 20784-20796.
[Gogoi 2016] Gogoi, P.; Srivastava, A.; Jayaprakash, P.; Jeyakanthan, J.; Kanaujia, S.P. In silico analysis suggests that PH0702 and PH0208 encode for methylthioribose-1-phosphate isomerase and ribose-1,5-bisphosphate isomerase, respectively, rather than aIF2Bbeta and aIF2Bdelta (2016), Gene, 575, 118-126.
[Gogoi 2018] Gogoi, P.; Kanaujia, S. A presumed homologue of the regulatory subunits of eIF2B functions as ribose-1,5-bisphosphate isomerase in Pyrococcus horikoshii OT3 (2018), Sci. Rep., 8, 1891 .